gamma-hexachlorocyclohexane = (3R,4S,5S,6R)-pentachlorocyclohexene + chloride + H(+)
Rhea reaction RHEA:45480

Left side:
- gamma-hexachlorocyclohexane [γ-hexachlorocyclohexane]: CHEBI:32888; formula C6H6Cl6, charge 0; SMILES Cl[C@H]1[C@H](Cl)[C@@H](Cl)[C@@H](Cl)[C@H](Cl)[C@H]1Cl
Right side:
- (3R,4S,5S,6R)-pentachlorocyclohexene [(3R,4S,5S,6R)-1,3,4,5,6-pentachlorocyclohexene]: CHEBI:10576; formula C6H5Cl5, charge 0; SMILES ClC1=C[C@@H](Cl)[C@H](Cl)[C@H](Cl)[C@H]1Cl
- chloride: CHEBI:17996; formula Cl, charge -1; SMILES [Cl-]
- H(+) [hydron]: CHEBI:15378; formula H, charge 1; SMILES [H+]
Reaction SMILES (left to right): Cl[C@H]1[C@H](Cl)[C@@H](Cl)[C@@H](Cl)[C@H](Cl)[C@H]1Cl>>ClC1=C[C@@H](Cl)[C@H](Cl)[C@H](Cl)[C@H]1Cl.[Cl-].[H+]
Status: approved, chemically balanced.
Cross-references: MetaCyc LINA1-RXN; KEGG R05386

Enzymes curated in Swiss-Prot (3 proteins, 2 organisms):
- Sphingobium indicum (strain DSM 16413 / CCM 7287 / MTCC 6362 / UT26 / NBRC 101211 / UT26S) (Sphingobium japonicum): linA, Gamma-hexachlorocyclohexane dehydrochlorinase (P51697; experimental; PMID:11099497)
- Sphingobium indicum (strain DSM 16412 / CCM 7286 / MTCC 6364 / B90A): linA1, Hexachlorocyclohexane dehydrochlorinase 1 (P59766; curator inference; PMID:12450824); linA2, Hexachlorocyclohexane dehydrochlorinase 2 (P59767; curator inference; PMID:12450824)

Literature: PMID:11099497, PMID:21992990, PMID:7686793
